regorafenib
Type: synthetic organic, approved drug

Targets:
- B-Raf proto-oncogene, serine/threonine kinase [BRAF] (inhibitor, inhibition; pIC50 7.6; human; PMID 22222036)
- kinase insert domain receptor [KDR] (inhibitor, inhibition; pIC50 7.9; human; PMID 21170960)